Caption: Liraglutide increases miR-26a-5p to reduce PTEN thus increasing the levels of PIP3 to stimulate the PI3K-activated signaling cascades. In addition, liraglutide reduces miR-181a-5p and miR-34a-5p to increase the expression of Creb and Bcl-2, thus inhibiting the cell apoptosis. PTEN, phosphatase and tensin homologue on chromosome 10; PI3K, phosphoinositide 3-kinase; PIP2, phosphatidylinositol 4,5-bisphophate; PIP3, phosphatidylinositol (3,4,5)-trisphosphate; PDK, phosphoinositide-dependent kinase-1; Akt, serine/threonine kinase 1; Creb, cAMP responsive element binding protein; Sirt1, Sirtuin 1.
Paper: A glucagon-like peptide-1 analog, liraglutide, ameliorates endothelial dysfunction through miRNAs to inhibit apoptosis in rats. Qian Zhang, et al. PeerJ. 2019;7:e6567. PMC6408912, F7
Pathway figure: A glucagon-like peptide-1 analog, liraglutide, ameliorates endothelial dysfunction through miRNAs to inhibit apoptosis in rats
